MNXR148681: 1-alkyl-sn-glycero-3-phosphoethanolamine ethanolaminehydrolase

Reaction: 1-Alkyl-sn-glycero-3-phosphoethanolamine (MNXM1108123) + H2O (WATER) = ethanolamine (MNXM218) + a 1-O-alkyl-sn-glycero-3-phosphate (MNXM730104)
Not balanced or not checked.
Compounds:
- 1-Alkyl-sn-glycero-3-phosphoethanolamine (MNXM1108123; keggC:C04476), C5H13NO6P*, charge 0, SMILES [*]OC[C@@H](O)COP(=O)(O)OCCN
- H2O (WATER; mnx:WATER), H2O, charge 0, SMILES [H]O[H]
- ethanolamine (MNXM218; chebi:57603), C2H8NO, charge 1, SMILES [NH3+]CCO
- a 1-O-alkyl-sn-glycero-3-phosphate (MNXM730104; chebi:58014), C3H6O6P*, charge -2, SMILES [*]OC[C@@H](O)COP(=O)([O-])[O-]
EC numbers: 3.1.4.39 (alkylglycerophosphoethanolamine phosphodiesterase)

The same reaction in each source database:
- KEGG R04362 (1-alkyl-sn-glycero-3-phosphoethanolamine ethanolaminehydrolase): 1-Alkyl-sn-glycero-3-phosphoethanolamine + H2O <=> 1-Alkyl-sn-glycero-3-phosphate + Ethanolamine
